Equation: (2R,3S)-3-isopropylmalate = (2S)-2-isopropylmalate
Left side:
- (2R,3S)-3-isopropylmalate [(2R,3S)-3-isopropylmalate(2−)]: CHEBI:35121; formula C7H10O5, charge -2; SMILES CC(C)[C@H](C(=O)[O-])[C@@H](O)C(=O)[O-]
Right side:
- (2S)-2-isopropylmalate [(2S)-2-isopropylmalate(2−)]: CHEBI:1178; formula C7H10O5, charge -2; SMILES CC(C)[C@@](O)(CC(=O)[O-])C(=O)[O-]
Reaction SMILES (left to right): CC(C)[C@H](C(=O)[O-])[C@@H](O)C(=O)[O-]>>CC(C)[C@@](O)(CC(=O)[O-])C(=O)[O-]
Status: approved, chemically balanced.

- Methanopyrus kandleri (strain AV19 / DSM 6324 / JCM 9639 / NBRC 100938): leuC1 (Q8TVF2; by sequence model); leuC2 (Q8TW29; by sequence model); leuD2 (Q8TW31); leuD1 (Q8TX94)
- Methanoregula boonei (strain DSM 21154 / JCM 14090 / 6A8): leuC (A7IA28; by sequence model)
- Methanosarcina acetivorans (strain ATCC 35395 / DSM 2834 / JCM 12185 / C2A): leuC (Q8TQZ3; by sequence model); leuD (Q8TU71)
- Methanosarcina mazei (strain ATCC BAA-159 / DSM 3647 / Goe1 / Go1 / JCM 11833 / OCM 88) (Methanosarcina frisia): leuC (Q8PUG1; by sequence model); leuD (Q8PWT6)
- Methanothermobacter thermautotrophicus (strain ATCC 29096 / DSM 1053 / JCM 10044 / NBRC 100330 / Delta H) (Methanobacterium thermoautotrophicum): leuC (O27439; by sequence model); leuD (O27440)
- Methylibium petroleiphilum (strain ATCC BAA-1232 / LMG 22953 / PM1): leuD (A2SHT0; by sequence model)
- Methylobacillus flagellatus (strain ATCC 51484 / DSM 6875 / VKM B-1610 / KT): leuC (Q1H0L4; by sequence model); leuD (Q1H0L5; by sequence model)
- Methylobacterium radiotolerans (strain ATCC 27329 / DSM 1819 / JCM 2831 / NBRC 15690 / NCIMB 10815 / 0-1): leuC (B1LXK9; by sequence model); leuD (B1LZS5; by sequence model)
- Methylocella silvestris (strain DSM 15510 / CIP 108128 / LMG 27833 / NCIMB 13906 / BL2): leuC (B8EN95; by sequence model); leuD (B8ENI5; by sequence model)
- Methylococcus capsulatus (strain ATCC 33009 / NCIMB 11132 / Bath): leuC (Q606F2; by sequence model); leuD (Q606F3; by sequence model)
- Methylorubrum extorquens (strain ATCC 14718 / DSM 1338 / JCM 2805 / NCIMB 9133 / AM1) (Methylobacterium extorquens): leuD (Q8RP98; by sequence model)
- Methylorubrum extorquens (strain CM4 / NCIMB 13688) (Methylobacterium extorquens): leuC (B7KRK4; by sequence model); leuD (B7KZ04; by sequence model)
- Methylorubrum extorquens (strain PA1) (Methylobacterium extorquens): leuD (A9VZG4; by sequence model)
- Methylorubrum populi (strain ATCC BAA-705 / NCIMB 13946 / BJ001) (Methylobacterium populi): leuD (B1ZI64; by sequence model); leuC (B1ZKX6; by sequence model)
- Micrococcus luteus (strain ATCC 4698 / DSM 20030 / JCM 1464 / CCM 169 / CCUG 5858 / IAM 1056 / NBRC 3333 / NCIMB 9278 / NCTC 2665 / VKM Ac-2230) (Micrococcus lysodeikticus): leuD (C5CAC9; by sequence model)
- Microcystis aeruginosa (strain NIES-843 / IAM M-2473): leuC (B0JY97; by sequence model)
- Moorella thermoacetica (strain ATCC 39073 / JCM 9320): leuC (Q2RG98; by sequence model); leuD (Q2RG99; by sequence model)
- Mucor circinelloides f. lusitanicus (Mucor racemosus var. lusitanicus): LEUA (P17279)
- Mycobacterium avium (strain 104): leuD (A0QJB6; by sequence model); leuC (A0QJB7; by sequence model)
- Mycobacterium bovis (strain ATCC BAA-935 / AF2122/97): leuD (P65278); leuC (Q7TXH6; by sequence model)
- Mycobacterium bovis (strain BCG / Pasteur 1173P2): leuD (A1KMY1; by sequence model); leuC (A1KMY2; by sequence model)
- Mycobacterium bovis (strain BCG / Tokyo 172 / ATCC 35737 / TMC 1019): leuD (C1AGA2; by sequence model); leuC (C1AGA3; by sequence model)
- Mycobacterium leprae (strain Br4923): leuD (B8ZS11; by sequence model)
- Mycobacterium leprae (strain TN): leuC (O33123; by sequence model); leuD (O33124)
- Mycobacterium marinum (strain ATCC BAA-535 / M): leuC (B2HII1; by sequence model); leuD (B2HII2; by sequence model)
- Mycobacterium sp. (strain JLS): leuC (A3PXR2; by sequence model); leuD (A3PXR3; by sequence model)
- Mycobacterium sp. (strain KMS): leuC (A1UEA8; by sequence model); leuD (A1UEA9; by sequence model)
- Mycobacterium sp. (strain MCS): leuD (Q1BAQ3; by sequence model); leuC (Q1BAQ4; by sequence model)
- Mycobacterium tuberculosis (strain ATCC 25177 / H37Ra): leuD (A5U6Z8; by sequence model); leuC (A5U6Z9; by sequence model)
- Mycobacterium tuberculosis (strain ATCC 25618 / H37Rv): leuD (P9WK95); leuC (P9WQF5; by sequence model)
- Mycobacterium tuberculosis (strain CDC 1551 / Oshkosh): leuD (P9WK94); leuC (P9WQF4; by sequence model)
- Mycobacterium ulcerans (strain Agy99): leuC (A0PPZ6; by sequence model); leuD (A0PPZ7; by sequence model)
- Mycobacteroides abscessus (strain ATCC 19977 / DSM 44196 / CCUG 20993 / CIP 104536 / JCM 13569 / NCTC 13031 / TMC 1543 / L948) (Mycobacterium abscessus): leuD (B1MDQ0; by sequence model); leuC (B1MDQ1; by sequence model)
- Mycolicibacterium gilvum (strain PYR-GCK) (Mycobacterium gilvum (strain PYR-GCK)): leuD (A4TE22; by sequence model); leuC (A4TE23; by sequence model)
- Mycolicibacterium paratuberculosis (strain ATCC BAA-968 / K-10) (Mycobacterium paratuberculosis): leuC (Q73VI7; by sequence model); leuD (Q73VI8; by sequence model)
- Mycolicibacterium smegmatis (strain ATCC 700084 / mc(2)155) (Mycobacterium smegmatis): leuD (Q938C8); leuC (Q938C9; by sequence model)
- Mycolicibacterium vanbaalenii (strain DSM 7251 / JCM 13017 / BCRC 16820 / KCTC 9966 / NRRL B-24157 / PYR-1) (Mycobacterium vanbaalenii): leuC (A1T700; by sequence model); leuD (A1T701; by sequence model)
- Mycosarcoma maydis (Corn smut fungus) (Ustilago maydis): LEU1 (P49601)
- Natronomonas pharaonis (strain ATCC 35678 / DSM 2160 / CIP 103997 / JCM 8858 / NBRC 14720 / NCIMB 2260 / Gabara) (Halobacterium pharaonis): leuC (Q3IRQ4; by sequence model)
- Nautilia profundicola (strain ATCC BAA-1463 / DSM 18972 / AmH): leuD (B9L5K2; by sequence model); leuC (B9L6Y8; by sequence model)
- Neisseria gonorrhoeae: leuD (Q50974)
- Neisseria gonorrhoeae (strain ATCC 700825 / FA 1090): leuC (Q5F8T1; by sequence model); leuD (Q5F8T3; by sequence model)
- Neisseria gonorrhoeae (strain NCCP11945): leuC (B4RM67; by sequence model)
- Neisseria lactamica: leuD (P50181)
- Neisseria meningitidis serogroup A / serotype 4A (strain DSM 15465 / Z2491): leuD (Q9JU81; by sequence model); leuC (Q9JU82; by sequence model)
- Neisseria meningitidis serogroup B (strain ATCC BAA-335 / MC58): leuC (Q9JZI5; by sequence model); leuD (Q9JZI6; by sequence model)
- Neisseria meningitidis serogroup C (strain 053442): leuC (A9LZF7; by sequence model); leuD (A9LZF9; by sequence model)
- Neisseria meningitidis serogroup C / serotype 2a (strain ATCC 700532 / DSM 15464 / FAM18): leuC (A1KU80; by sequence model); leuD (A1KU82; by sequence model)
- Nitratidesulfovibrio vulgaris (strain ATCC 29579 / DSM 644 / CCUG 34227 / NCIMB 8303 / VKM B-1760 / Hildenborough) (Desulfovibrio vulgaris): leuD (Q726X3; by sequence model); leuC (Q726X4; by sequence model)
- Nitratidesulfovibrio vulgaris (strain DP4) (Desulfovibrio vulgaris): leuD (A1VAE6; by sequence model); leuC (A1VAE7; by sequence model)
- Nitratidesulfovibrio vulgaris (strain DSM 19637 / Miyazaki F) (Desulfovibrio vulgaris): leuC (B8DM92; by sequence model)
- Nitratiruptor sp. (strain SB155-2): leuC (A6Q5L6; by sequence model)
- Nitrobacter hamburgensis (strain DSM 10229 / NCIMB 13809 / X14): leuD (Q1QHH8; by sequence model); leuC (Q1QHI4; by sequence model)
- Nitrobacter winogradskyi (strain ATCC 25391 / DSM 10237 / CIP 104748 / NCIMB 11846 / Nb-255): leuD (Q3SNU7; by sequence model); leuC (Q3SNV3; by sequence model)
- Nitrosococcus oceani (strain ATCC 19707 / BCRC 17464 / JCM 30415 / NCIMB 11848 / C-107): leuC (Q3J716; by sequence model); leuD (Q3JCC5; by sequence model)
- Nitrosomonas europaea (strain ATCC 19718 / CIP 103999 / KCTC 2705 / NBRC 14298): leuD (Q82WI7; by sequence model); leuC (Q82WI9; by sequence model)
- Nitrosomonas eutropha (strain DSM 101675 / C91 / Nm57): leuD (Q0AGY1; by sequence model)
- Nocardia farcinica (strain IFM 10152): leuC (Q5YRY0; by sequence model); leuD (Q5YRY1; by sequence model)
- Nocardioides sp. (strain ATCC BAA-499 / JS614): leuD (A1SLW4; by sequence model); leuC (A1SLW5; by sequence model)
- Nostoc punctiforme (strain ATCC 29133 / PCC 73102): leuC (B2J3M9; by sequence model)
- Nostoc sp. (strain PCC 7120 / SAG 25.82 / UTEX 2576): leuC (Q8YX02; by sequence model); leuD (Q8YX03; by sequence model)
- Novosphingobium aromaticivorans (strain ATCC 700278 / DSM 12444 / CCUG 56034 / CIP 105152 / NBRC 16084 / F199): leuD (Q2G955; by sequence model); leuC (Q2G958; by sequence model)
- Oceanobacillus iheyensis (strain DSM 14371 / CIP 107618 / JCM 11309 / KCTC 3954 / HTE831): leuC (Q8EN69; by sequence model); leuD (Q8EN70; by sequence model)
- Oenococcus oeni (strain ATCC BAA-331 / PSU-1): leuD (Q04DA2; by sequence model); leuC (Q04DA3; by sequence model)
- Oleidesulfovibrio alaskensis (strain ATCC BAA-1058 / DSM 17464 / G20) (Desulfovibrio alaskensis): leuD (Q30WD2; by sequence model); leuC (Q30WD3; by sequence model)
- Opitutus terrae (strain DSM 11246 / JCM 15787 / PB90-1): leuC (B1ZUZ1; by sequence model)
- Paenarthrobacter aurescens (strain TC1): leuD (A1R7J9; by sequence model); leuC (A1R7K0; by sequence model)
- Paenibacillus polymyxa (Bacillus polymyxa): leuD (Q9LCR5)
- Paraburkholderia phymatum (strain DSM 17167 / CIP 108236 / LMG 21445 / STM815) (Burkholderia phymatum): leuC (B2JQE1; by sequence model); leuD (B2JQE2; by sequence model)
- Paracidovorax citrulli (strain AAC00-1) (Acidovorax citrulli): leuD (A1TLH5; by sequence model); leuC (A1TLH6; by sequence model)
- Paracoccus denitrificans (strain Pd 1222): leuC (A1B513; by sequence model); leuD (A1B515; by sequence model)
- Parafrankia sp. (strain EAN1pec): leuC (A8L567; by sequence model); leuD (A8L568; by sequence model)
- Paramagnetospirillum magneticum (strain ATCC 700264 / AMB-1) (Magnetospirillum magneticum): leuD (Q2VZV3; by sequence model); leuC (Q2VZV4; by sequence model)
- Parasynechococcus marenigrum (strain WH8102): leuC (Q7U9J4; by sequence model)
- Parvibaculum lavamentivorans (strain DS-1 / DSM 13023 / NCIMB 13966): leuC (A7HT10; by sequence model); leuD (A7HT11; by sequence model)
- Pasteurella multocida (strain Pm70): leuC (Q9CJN7; by sequence model); leuD (Q9CJN8; by sequence model)
- Pectobacterium atrosepticum (strain SCRI 1043 / ATCC BAA-672) (Erwinia carotovora subsp. atroseptica): leuD (Q6D0G5; by sequence model); leuC (Q6D0G6; by sequence model)
- Pectobacterium carotovorum subsp. carotovorum (strain PC1): leuC (C6DEW0; by sequence model); leuD (C6DEW1; by sequence model)
- Pelagibacter ubique (strain HTCC1062): leuC (Q4FP15; by sequence model); leuD (Q4FP16; by sequence model)
- Phenylobacterium zucineum (strain HLK1): leuD (B4RCC0; by sequence model); leuC (B4RCC2; by sequence model)
- Phocaeicola vulgatus (strain ATCC 8482 / DSM 1447 / JCM 5826 / CCUG 4940 / NBRC 14291 / NCTC 11154) (Bacteroides vulgatus): leuC (A6L1V8; by sequence model)
- Photobacterium profundum (strain SS9): leuC (Q6LV26; by sequence model); leuD (Q6LV27; by sequence model)
- Photorhabdus laumondii subsp. laumondii (strain DSM 15139 / CIP 105565 / TT01) (Photorhabdus luminescens subsp. laumondii): leuD (Q7N126; by sequence model); leuC (Q7N127; by sequence model)
- Phycomyces blakesleeanus (strain ATCC 8743b / DSM 1359 / FGSC 10004 / NBRC 33097 / NRRL 1555): leu1 (P18250)
- Picosynechococcus sp. (strain ATCC 27264 / PCC 7002 / PR-6) (Agmenellum quadruplicatum): leuC (B1XLQ6; by sequence model)
- Picrophilus torridus (strain ATCC 700027 / DSM 9790 / JCM 10055 / NBRC 100828 / KAW 2/3): leuC (Q6L0K5; by sequence model)
- Polaromonas naphthalenivorans (strain CJ2): leuC (A1VRR0; by sequence model); leuD (A1VRR1; by sequence model)
- Polaromonas sp. (strain JS666 / ATCC BAA-500): leuD (Q126M8; by sequence model); leuC (Q126M9; by sequence model)
- Polynucleobacter asymbioticus (strain DSM 18221 / CIP 109841 / QLW-P1DMWA-1) (Polynucleobacter necessarius subsp. asymbioticus): leuC (A4SWW8; by sequence model); leuD (A4SWX0; by sequence model)
- Polynucleobacter necessarius subsp. necessarius (strain STIR1): leuD (B1XV53; by sequence model); leuC (B1XV55; by sequence model)
- Prochlorococcus marinus (strain AS9601): leuC (A2BP55; by sequence model)
- Prochlorococcus marinus (strain MIT 9211): leuC (A9BDM7; by sequence model)
- Prochlorococcus marinus (strain MIT 9215): leuC (A8G2R6; by sequence model)
- Prochlorococcus marinus (strain MIT 9301): leuC (A3PAX7; by sequence model)
- Prochlorococcus marinus (strain MIT 9303): leuC (A2CCJ0; by sequence model)
- Prochlorococcus marinus (strain MIT 9312): leuC (Q31CS6; by sequence model)
- Prochlorococcus marinus (strain MIT 9313): leuC (Q7V4U5; by sequence model)
- Prochlorococcus marinus (strain MIT 9515): leuC (A2BUN7; by sequence model)
- Prochlorococcus marinus (strain NATL1A): leuC (A2C088; by sequence model)
- Prochlorococcus marinus (strain NATL2A): leuC (Q46HB8; by sequence model)
- Prochlorococcus marinus (strain SARG / CCMP1375 / SS120): leuC (Q7VDT0; by sequence model)
- Prochlorococcus marinus subsp. pastoris (strain CCMP1986 / NIES-2087 / MED4): leuC (Q7V336; by sequence model)
- Proteus mirabilis (strain HI4320): leuC (B4F196; by sequence model); leuD (B4F197; by sequence model)
- Pseudarthrobacter chlorophenolicus (strain ATCC 700700 / DSM 12829 / CIP 107037 / JCM 12360 / KCTC 9906 / NCIMB 13794 / A6) (Arthrobacter chlorophenolicus): leuD (B8HAC8; by sequence model); leuC (B8HAC9; by sequence model)
- Pseudoalteromonas atlantica (strain T6c / ATCC BAA-1087): leuC (Q15QR2; by sequence model)
- Pseudoalteromonas translucida (strain TAC 125): leuC (Q3IJS4; by sequence model); leuD (Q3IJS5; by sequence model)
- Pseudomonas aeruginosa (strain ATCC 15692 / DSM 22644 / CIP 104116 / JCM 14847 / LMG 12228 / 1C / PRS 101 / PAO1): leuC (Q9HZA3; by sequence model); leuD (Q9HZA4; by sequence model)
- Pseudomonas aeruginosa (strain LESB58): leuC (B7VBP9; by sequence model); leuD (B7VBQ0; by sequence model)
- Pseudomonas aeruginosa (strain UCBPP-PA14): leuD (Q02PT3; by sequence model); leuC (Q02PT4; by sequence model)
- Pseudomonas entomophila (strain DSM 28517 / CCUG 61470 / CECT 7985 / L48): leuD (Q1ICV9; by sequence model); leuC (Q1ICW0; by sequence model)
- Pseudomonas fluorescens (strain ATCC BAA-477 / NRRL B-23932 / Pf-5): leuD (Q4KF07; by sequence model); leuC (Q4KF08; by sequence model)
- Pseudomonas paraeruginosa (strain DSM 24068 / PA7) (Pseudomonas aeruginosa (strain PA7)): leuC (A6V2V3; by sequence model); leuD (A6V2V4; by sequence model)
- Pseudomonas putida (strain ATCC 47054 / DSM 6125 / CFBP 8728 / NCIMB 11950 / KT2440): leuD (Q88LE7; by sequence model); leuC (Q88LE8; by sequence model)
- Pseudomonas putida (strain GB-1): leuC (B0KF81; by sequence model); leuD (B0KF82; by sequence model)
- Pseudomonas putida (strain W619): leuC (B1J530; by sequence model); leuD (B1J531; by sequence model)
- Pseudomonas savastanoi pv. phaseolicola (strain 1448A / Race 6) (Pseudomonas syringae pv. phaseolicola (strain 1448A / Race 6)): leuD (Q48K98; by sequence model); leuC (Q48K99; by sequence model)
- Pseudomonas syringae pv. syringae (strain B728a): leuD (Q4ZUZ5; by sequence model); leuC (Q4ZUZ6; by sequence model)
- Pseudomonas syringae pv. tomato (strain ATCC BAA-871 / DC3000): leuD (Q884C1; by sequence model); leuC (Q884C2; by sequence model)
- Psychrobacter arcticus (strain DSM 17307 / VKM B-2377 / 273-4): leuC (Q4FRU7; by sequence model); leuD (Q4FRU8; by sequence model)
- Psychrobacter cryohalolentis (strain ATCC BAA-1226 / DSM 17306 / VKM B-2378 / K5): leuC (Q1QAF2; by sequence model); leuD (Q1QAF3; by sequence model)
- Psychrobacter sp. (strain PRwf-1): leuD (A5WGT4; by sequence model); leuC (A5WGT5; by sequence model)
- Psychromonas ingrahamii (strain DSM 17664 / CCUG 51855 / 37): leuC (A1SVE7; by sequence model); leuD (A1SVE8; by sequence model)
- Pyrobaculum aerophilum (strain ATCC 51768 / DSM 7523 / JCM 9630 / CIP 104966 / NBRC 100827 / IM2): leuD (Q8ZW36); leuC (Q8ZW41; by sequence model)
- Pyrobaculum arsenaticum (strain DSM 13514 / JCM 11321 / PZ6): leuC (A4WMI6; by sequence model)
- Pyrobaculum calidifontis (strain DSM 21063 / JCM 11548 / VA1): leuC (A3MWJ4; by sequence model); leuD (A3MWK3; by sequence model)
- Pyrobaculum islandicum (strain DSM 4184 / JCM 9189 / GEO3): leuC (A1RVH3; by sequence model); leuD (A1RVI0; by sequence model)
- Pyrobaculum neutrophilum (strain DSM 2338 / JCM 9278 / NBRC 100436 / V24Sta) (Thermoproteus neutrophilus): leuC (B1YD98; by sequence model); leuD (B1YDA5; by sequence model)
- Pyrococcus abyssi (strain GE5 / Orsay): leuD1 (Q9UZ06); leuC1 (Q9UZ07; by sequence model); leuD2 (Q9V1I9); leuC2 (Q9V1J0; by sequence model)
- Pyrococcus furiosus (strain ATCC 43587 / DSM 3638 / JCM 8422 / Vc1): leuD2 (Q8U0B9); leuC2 (Q8U0C0; by sequence model); leuD1 (Q8U2A0); leuC1 (Q8U2A1; by sequence model)
- Pyrococcus horikoshii (strain ATCC 700860 / DSM 12428 / JCM 9974 / NBRC 100139 / OT-3): leuC (O59391; by sequence model); leuD (O59393)
- Ralstonia nicotianae (strain ATCC BAA-1114 / GMI1000) (Ralstonia solanacearum): leuC (Q8XXX3; by sequence model); leuD (Q8XXX4; by sequence model)
- Rhizobium etli (strain ATCC 51251 / DSM 11541 / JCM 21823 / NBRC 15573 / CFN 42): leuD (Q2K2V2; by sequence model); leuC (Q2K376; by sequence model)
- Rhizobium etli (strain CIAT 652): leuC (B3PR22; by sequence model); leuD (B3PS18; by sequence model)
- Rhizobium johnstonii (strain DSM 114642 / LMG 32736 / 3841) (Rhizobium leguminosarum bv. viciae): leuD (Q1MA52; by sequence model); leuC (Q1MAJ9; by sequence model)
- Rhizobium leguminosarum bv. trifolii (strain WSM2304): leuC (B5ZTI5; by sequence model); leuD (B5ZV14; by sequence model)
- Rhizobium meliloti (strain 1021) (Ensifer meliloti) (Sinorhizobium meliloti): leuC (Q92L76; by sequence model); leuD (Q92LA1; by sequence model)
- Rhizobium rhizogenes (strain K84 / ATCC BAA-868) (Agrobacterium radiobacter): leuC (B9JCN5; by sequence model); leuD (B9JET5; by sequence model)
- Rhizomucor pusillus: LEUA (P55251)
- Rhizopus niveus: LEU1 (P55811)
- Rhodococcus erythropolis (strain PR4 / NBRC 100887): leuD (C0ZXN2; by sequence model)
- Rhodopirellula baltica (strain DSM 10527 / NCIMB 13988 / SH1): leuD (Q7UIA6; by sequence model); leuC (Q7UIA7; by sequence model)
- Rhodopseudomonas palustris (strain ATCC BAA-98 / CGA009): leuC (Q6ND69; by sequence model); leuD (Q6ND74; by sequence model)
- Rhodopseudomonas palustris (strain BisA53): leuD (Q07UT6; by sequence model); leuC (Q07UU3; by sequence model)
- Rhodopseudomonas palustris (strain BisB18): leuD (Q21CT1; by sequence model); leuC (Q21CT4; by sequence model)
- Rhodopseudomonas palustris (strain BisB5): leuC (Q13DU7; by sequence model); leuD (Q13DV3; by sequence model)
- Rhodopseudomonas palustris (strain HaA2): leuC (Q2J3A1; by sequence model); leuD (Q2J3A7; by sequence model)
- Rhodopseudomonas palustris (strain TIE-1): leuD (B3Q845; by sequence model); leuC (B3Q851; by sequence model)
- Rhodospirillum centenum (strain ATCC 51521 / SW): leuD (B6IYC9; by sequence model)
- Rhodospirillum rubrum (strain ATCC 11170 / ATH 1.1.1 / DSM 467 / LMG 4362 / NCIMB 8255 / S1): leuD (Q2RV54; by sequence model); leuC (Q2RV55; by sequence model)
- Rippkaea orientalis (strain PCC 8801 / RF-1) (Cyanothece sp. (strain PCC 8801)): leuC (B7K213; by sequence model)
- Roseiflexus castenholzii (strain DSM 13941 / HLO8): leuD (A7NJH1; by sequence model); leuC (A7NJH2; by sequence model)
- Roseiflexus sp. (strain RS-1): leuD (A5UUP4; by sequence model); leuC (A5UUP5; by sequence model)
- Roseobacter denitrificans (strain ATCC 33942 / OCh 114) (Erythrobacter sp. (strain OCh 114)) (Roseobacter denitrificans): leuC (Q16CH7; by sequence model); leuD (Q16DI8; by sequence model)
- Rubrobacter xylanophilus (strain DSM 9941 / JCM 11954 / NBRC 16129 / PRD-1): leuC2 (Q1AVC5; by sequence model); leuD (Q1AZC3; by sequence model); leuC1 (Q1AZC4; by sequence model)
- Ruegeria pomeroyi (strain ATCC 700808 / DSM 15171 / DSS-3) (Silicibacter pomeroyi): leuC (Q5LX06; by sequence model); leuD (Q5LX07; by sequence model)
- Ruegeria sp. (strain TM1040) (Silicibacter sp.): leuD (Q1GDM5; by sequence model); leuC (Q1GDM6; by sequence model)
- Ruminiclostridium cellulolyticum (strain ATCC 35319 / DSM 5812 / JCM 6584 / H10) (Clostridium cellulolyticum): leuD (B8I4G1; by sequence model)
- Ruthia magnifica subsp. Calyptogena magnifica: leuD (A1AW35; by sequence model); leuC (A1AW36; by sequence model)
- Saccharolobus islandicus (strain L.S.2.15 / Lassen #1) (Sulfolobus islandicus): leuD (C3MKR6; by sequence model)
- Saccharolobus islandicus (strain M.14.25 / Kamchatka #1) (Sulfolobus islandicus): leuD (C3MUB4; by sequence model)
- Saccharolobus islandicus (strain M.16.27) (Sulfolobus islandicus): leuD (C3N1A2; by sequence model)
- Saccharolobus islandicus (strain M.16.4 / Kamchatka #3) (Sulfolobus islandicus): leuD (C4KKU5; by sequence model)
- Saccharolobus islandicus (strain Y.G.57.14 / Yellowstone #1) (Sulfolobus islandicus): leuD (C3N992; by sequence model)
- Saccharolobus islandicus (strain Y.N.15.51 / Yellowstone #2) (Sulfolobus islandicus): leuD (C3NMW1; by sequence model)
- Saccharolobus solfataricus (strain ATCC 35092 / DSM 1617 / JCM 11322 / P2) (Sulfolobus solfataricus): leuC (Q97VY2; by sequence model); leuD (Q97VY3)
- Saccharomyces cerevisiae (strain ATCC 204508 / S288c) (Baker's yeast): LEU1 (P07264)
- Saccharophagus degradans (strain 2-40 / ATCC 43961 / DSM 17024): leuC (Q21IY3; by sequence model); leuD (Q21IY4; by sequence model)
- Saccharopolyspora erythraea (strain ATCC 11635 / DSM 40517 / JCM 4748 / NBRC 13426 / NCIMB 8594 / NRRL 2338): leuD (A4FMP1; by sequence model); leuC (A4FMP2; by sequence model)
- Salinibacter ruber (strain DSM 13855 / M31): leuC (Q2S0M6; by sequence model)
- Salinispora arenicola (strain CNS-205): leuC (A8M5I3; by sequence model); leuD (A8M5I4; by sequence model)
- Salinispora tropica (strain ATCC BAA-916 / DSM 44818 / JCM 13857 / NBRC 105044 / CNB-440): leuC (A4X4C8; by sequence model); leuD (A4X4C9; by sequence model)
- Salmonella agona (strain SL483): leuC (B5F7U7; by sequence model)
- Salmonella arizonae (strain ATCC BAA-731 / CDC346-86 / RSK2980): leuC (A9MQE0; by sequence model); leuD (A9MQE1; by sequence model)
- Salmonella choleraesuis (strain SC-B67): leuD2 (Q57SN0; by sequence model); leuC2 (Q57SN1; by sequence model); leuC1 (Q57TE8; by sequence model); leuD1 (Q57TE9; by sequence model)
- Salmonella paratyphi A (strain AKU_12601): leuD (B5BLB2; by sequence model); leuC (B5BLB3; by sequence model)
- Salmonella paratyphi A (strain ATCC 9150 / SARB42): leuC (Q5PDG3; by sequence model); leuD (Q5PDG4; by sequence model)
- Salmonella schwarzengrund (strain CVM19633): leuD (B4TWV8; by sequence model); leuC (B4TWV9; by sequence model)
- Salmonella typhi: leuC (Q8Z9I2; by sequence model); leuD (Q8Z9I3; by sequence model)
- Schizosaccharomyces pombe (strain 972 / ATCC 24843) (Fission yeast): leu2 (O14289)
- Serratia proteamaculans (strain 568): leuD (A8G9Q8; by sequence model); leuC (A8G9Q9; by sequence model)
- Shewanella amazonensis (strain ATCC BAA-1098 / SB2B): leuC (A1S2E2; by sequence model); leuD (A1S2E3; by sequence model)
- Shewanella baltica (strain OS155 / ATCC BAA-1091): leuC (A3CZK7; by sequence model); leuD (A3CZK8; by sequence model)
- Shewanella baltica (strain OS185): leuC (A6WIB7; by sequence model); leuD (A6WIB8; by sequence model)
- Shewanella baltica (strain OS195): leuC (A9KY15; by sequence model); leuD (A9KY16; by sequence model)
- Shewanella baltica (strain OS223): leuC (B8E4K6; by sequence model); leuD (B8E4K7; by sequence model)
- Shewanella denitrificans (strain OS217 / ATCC BAA-1090 / DSM 15013): leuD (Q12SE4; by sequence model)
- Shewanella frigidimarina (strain NCIMB 400): leuC (Q07WH1; by sequence model); leuD (Q07WH2; by sequence model)
- Shewanella halifaxensis (strain HAW-EB4): leuC (B0TQM2; by sequence model); leuD (B0TQM3; by sequence model)
- Shewanella loihica (strain ATCC BAA-1088 / PV-4): leuD (A3QIN7; by sequence model); leuC (A3QIN8; by sequence model)
- Shewanella oneidensis (strain ATCC 700550 / JCM 31522 / CIP 106686 / LMG 19005 / NCIMB 14063 / MR-1): leuC (Q8E9N4; by sequence model); leuD (Q8E9N5; by sequence model)
- Shewanella pealeana (strain ATCC 700345 / ANG-SQ1): leuD (A8H998; by sequence model); leuC (A8H999; by sequence model)
- Shewanella piezotolerans (strain WP3 / JCM 13877): leuC (B8CM41; by sequence model); leuD (B8CM42; by sequence model)
- Shewanella putrefaciens (strain CN-32 / ATCC BAA-453): leuC (A4Y2M2; by sequence model); leuD (A4Y2M3; by sequence model)
- Shewanella sediminis (strain HAW-EB3): leuC (A8FQ85; by sequence model); leuD (A8FQ86; by sequence model)
- Shewanella sp. (strain ANA-3): leuD (A0L1Q7; by sequence model); leuC (A0L1Q8; by sequence model)
- Shewanella sp. (strain MR-4): leuC (Q0HE67; by sequence model); leuD (Q0HE68; by sequence model)
- Shewanella sp. (strain MR-7): leuD (Q0HZT1; by sequence model); leuC (Q0HZT2; by sequence model)
- Shewanella sp. (strain W3-18-1): leuC (A1REY2; by sequence model); leuD (A1REY3; by sequence model)
- Shewanella woodyi (strain ATCC 51908 / MS32): leuD (B1KKZ1; by sequence model); leuC (B1KKZ2; by sequence model)
- Shigella boydii serotype 18 (strain CDC 3083-94 / BS512): leuD (B2U278; by sequence model); leuC (B2U279; by sequence model)
- Shigella boydii serotype 4 (strain Sb227): leuC (Q326G3; by sequence model); leuD (Q326G4; by sequence model)
- Shigella dysenteriae serotype 1 (strain Sd197): leuC (Q32K22; by sequence model); leuD (Q32K23; by sequence model)
- Shigella flexneri: leuD (P59714); leuC (Q821C2; by sequence model)
- Shigella flexneri serotype 5b (strain 8401): leuC (Q0T8C6; by sequence model); leuD (Q0T8C7; by sequence model)
- Shigella sonnei (strain Ss046): leuC (Q3Z5T8; by sequence model); leuD (Q3Z5T9; by sequence model)
- Shouchella clausii (strain KSM-K16) (Alkalihalobacillus clausii): leuC (Q5WEN5; by sequence model); leuD (Q5WEN6; by sequence model)
- Sinorhizobium fredii (strain NBRC 101917 / NGR234): leuC (C3M9V0; by sequence model); leuD (C3M9W6; by sequence model)
- Sinorhizobium medicae (strain WSM419) (Ensifer medicae): leuD (A6UDX5; by sequence model); leuC (A6UE05; by sequence model)
- Sodalis glossinidius (strain morsitans): leuC (Q2NVW5; by sequence model); leuD (Q2NVW6; by sequence model)
- Solibacter usitatus (strain Ellin6076): leuD (Q01Z80; by sequence model); leuC (Q01Z81; by sequence model)
- Sorangium cellulosum (strain So ce56) (Polyangium cellulosum (strain So ce56)): leuC (A9GL99; by sequence model)
- Sphingopyxis alaskensis (strain DSM 13593 / LMG 18877 / RB2256) (Sphingomonas alaskensis): leuD (Q1GR82; by sequence model); leuC (Q1GR84; by sequence model)
- Staphylococcus aureus (strain COL): leuD (Q5HEE1; by sequence model); leuC (Q5HEE2; by sequence model)
- Staphylococcus aureus (strain JH1): leuC (A6U3E4; by sequence model); leuD (A6U3E5; by sequence model)
- Staphylococcus aureus (strain JH9): leuC (A5IUK5; by sequence model); leuD (A5IUK6; by sequence model)
- Staphylococcus aureus (strain MRSA252): leuD (Q6GF13; by sequence model); leuC (Q6GF14; by sequence model)
- Staphylococcus aureus (strain MSSA476): leuD (Q6G7P8; by sequence model); leuC (Q6G7P9; by sequence model)
- Staphylococcus aureus (strain MW2): leuC (P58947; by sequence model); leuD (Q8NVI9; by sequence model)
- Staphylococcus aureus (strain Mu3 / ATCC 700698): leuC (A7X4N3; by sequence model); leuD (A7X4N4; by sequence model)
- Staphylococcus aureus (strain Mu50 / ATCC 700699): leuC (P63435; by sequence model); leuD (P65279; by sequence model)
- Staphylococcus aureus (strain N315): leuC (P63436; by sequence model); leuD (P65280; by sequence model)
- Staphylococcus aureus (strain NCTC 8325 / PS 47): leuD (Q2FWK0; by sequence model); leuC (Q2FWK1; by sequence model)
- Staphylococcus aureus (strain Newman): leuC (A6QIQ5; by sequence model); leuD (A6QIQ6; by sequence model)
- Staphylococcus aureus (strain USA300 / TCH1516): leuC (A8Z4W2; by sequence model); leuD (A8Z4W3; by sequence model)
- Staphylococcus aureus (strain USA300): leuD (Q2FF64; by sequence model); leuC (Q2FF65; by sequence model)
- Staphylococcus aureus (strain bovine RF122 / ET3-1): leuD (Q2YUE9; by sequence model); leuC (Q2YUF0; by sequence model)
- Staphylococcus carnosus (strain TM300): leuC (B9DMJ8; by sequence model)
- Staphylococcus epidermidis (strain ATCC 12228 / FDA PCI 1200): leuC (Q8CNL1; by sequence model)
- Staphylococcus epidermidis (strain ATCC 35984 / DSM 28319 / BCRC 17069 / CCUG 31568 / BM 3577 / RP62A): leuD (Q5HMF6; by sequence model); leuC (Q5HMF7; by sequence model)
- Staphylococcus haemolyticus (strain JCSC1435): leuC (Q4L7U2; by sequence model); leuD (Q4L7U3; by sequence model)
- Staphylococcus saprophyticus subsp. saprophyticus (strain ATCC 15305 / DSM 20229 / NCIMB 8711 / NCTC 7292 / S-41): leuC (Q49Z14; by sequence model); leuD (Q49Z15; by sequence model)
- Streptococcus gordonii: leuD (Q9AIM2; by sequence model); leuC (Q9AIM3; by sequence model)
- Streptococcus gordonii (strain Challis / ATCC 35105 / BCRC 15272 / CH1 / DL1 / V288): leuC (A8AWP5; by sequence model); leuD (A8AWP6; by sequence model)
- Streptococcus mutans serotype c (strain ATCC 700610 / UA159): leuC (Q8DTG4; by sequence model); leuD (Q8DTG5; by sequence model)
- Streptococcus pneumoniae serotype 4 (strain ATCC BAA-334 / TIGR4): leuD (Q97QF9)
- Streptococcus sanguinis (strain SK36): leuC (A3CMJ2; by sequence model); leuD (A3CMJ3; by sequence model)
- Streptococcus suis (strain 05ZYH33): leuD (A4VXS3; by sequence model)
- Streptococcus suis (strain 98HAH33): leuD (A4W420; by sequence model)
- Streptococcus thermophilus (strain ATCC BAA-250 / LMG 18311): leuC (Q5M406; by sequence model); leuD (Q5M407; by sequence model)
- Streptococcus thermophilus (strain ATCC BAA-491 / LMD-9): leuC (Q03KB3; by sequence model); leuD (Q03KB4; by sequence model)
- Streptococcus thermophilus (strain CNRZ 1066): leuC (Q5LZF4; by sequence model); leuD (Q5LZF5; by sequence model)
- Streptomyces avermitilis (strain ATCC 31267 / DSM 46492 / JCM 5070 / NBRC 14893 / NCIMB 12804 / NRRL 8165 / MA-4680): leuC (Q82JR8; by sequence model); leuD (Q82JR9; by sequence model)
- Streptomyces coelicolor (strain ATCC BAA-471 / A3(2) / M145): leuC (O86534; by sequence model); leuD (O86535)
- Streptomyces griseus subsp. griseus (strain JCM 4626 / CBS 651.72 / NBRC 13350 / KCC S-0626 / ISP 5235): leuD (B1VZ02; by sequence model); leuC (B1VZ03; by sequence model)
- Stutzerimonas stutzeri (strain A1501) (Pseudomonas stutzeri): leuC (A4VKE7; by sequence model); leuD (A4VKE8; by sequence model)
- Sulfolobus acidocaldarius (strain ATCC 33909 / DSM 639 / JCM 8929 / NBRC 15157 / NCIMB 11770): leuC (Q4JC09; by sequence model); leuD (Q4JC10; by sequence model)
- Sulfurihydrogenibium sp. (strain YO3AOP1): leuC (B2V844; by sequence model)
- Sulfurimonas denitrificans (strain ATCC 33889 / DSM 1251) (Thiomicrospira denitrificans (strain ATCC 33889 / DSM 1251)): leuC (Q30NZ0; by sequence model); leuD (Q30RK1; by sequence model)
- Sulfurisphaera tokodaii (strain DSM 16993 / JCM 10545 / NBRC 100140 / 7) (Sulfolobus tokodaii): leuD (Q974Q9); leuC (Q974R0; by sequence model)
- Sulfurovum sp. (strain NBC37-1): leuC (A6Q6J8; by sequence model)
- Symbiobacterium thermophilum (strain DSM 24528 / JCM 14929 / IAM 14863 / T): leuC (Q67MJ2; by sequence model); leuD (Q67MJ3; by sequence model)
- Synechococcus elongatus (strain ATCC 33912 / PCC 7942 / FACHB-805) (Anacystis nidulans R2): leuC (Q31LZ1; by sequence model)
- Synechococcus sp. (strain ATCC 27144 / PCC 6301 / SAUG 1402/1) (Anacystis nidulans): leuC (Q5MZY3; by sequence model)
- Synechococcus sp. (strain CC9311): leuC (Q0IDD5; by sequence model)
- Synechococcus sp. (strain CC9605): leuC (Q3AN00; by sequence model)
- Synechococcus sp. (strain CC9902): leuC (Q3AW21; by sequence model)
- Synechococcus sp. (strain JA-2-3B'a(2-13)) (Cyanobacteria bacterium Yellowstone B-Prime): leuC (Q2JPG2; by sequence model)
- Synechococcus sp. (strain JA-3-3Ab) (Cyanobacteria bacterium Yellowstone A-Prime): leuC (Q2JQU3; by sequence model)
- Synechococcus sp. (strain RCC307): leuC (A5GWH5; by sequence model)
- Synechococcus sp. (strain WH7803): leuC (A5GIG7; by sequence model)
- Synechocystis sp. (strain ATCC 27184 / PCC 6803 / Kazusa): leuC (P54384; by sequence model); leuD (P74207)
- Syntrophus aciditrophicus (strain SB): leuD (Q2LWJ1; by sequence model); leuC (Q2LWJ2; by sequence model)
- Teredinibacter turnerae (strain ATCC 39867 / T7901): leuD (C5BL65; by sequence model); leuC (C5BL66; by sequence model)
- Thermoanaerobacter pseudethanolicus (strain ATCC 33223 / 39E) (Clostridium thermohydrosulfuricum): leuC (B0KAH5; by sequence model)
- Thermoanaerobacter sp. (strain X514): leuC (B0K0Y2; by sequence model)
- Thermobifida fusca (strain YX): leuD (Q47SA2; by sequence model); leuC (Q47SA3; by sequence model)
- Thermococcus kodakarensis (strain ATCC BAA-918 / JCM 12380 / KOD1) (Pyrococcus kodakaraensis (strain KOD1)): leuC (Q5JFV6; by sequence model); leuD (Q5JFV7; by sequence model)
- Thermodesulfovibrio yellowstonii (strain ATCC 51303 / DSM 11347 / YP87): leuD (B5YHE5; by sequence model); leuC (B5YKE0; by sequence model)
- Thermosynechococcus vestitus (strain NIES-2133 / IAM M-273 / BP-1): leuC (Q8DKF0; by sequence model)
- Thermotoga maritima (strain ATCC 43589 / DSM 3109 / JCM 10099 / NBRC 100826 / MSB8): leuC1 (Q9WYC7; by sequence model); leuD1 (Q9WYC8); leuC2 (Q9WZ24; by sequence model); leuD2 (Q9WZ25)
- Thermus thermophilus (strain ATCC 27634 / DSM 579 / HB8): leuD (Q9ZND4); leuC (Q9ZND5; by sequence model)
- Thermus thermophilus (strain ATCC BAA-163 / DSM 7039 / HB27): leuD (Q72JB2; by sequence model); leuC (Q72JB3; by sequence model)
- Thioalkalivibrio sulfidiphilus (strain HL-EbGR7): leuC (B8GQD6; by sequence model); leuD (B8GQD7; by sequence model)
- Thiobacillus denitrificans (strain ATCC 25259 / T1): leuC (Q3SHL1; by sequence model); leuD (Q3SHL2; by sequence model)
- Tolumonas auensis (strain DSM 9187 / NBRC 110442 / TA 4): leuD (C4LAV4; by sequence model); leuC (C4LAV5; by sequence model)
- Trichormus variabilis (strain ATCC 29413 / PCC 7937) (Anabaena variabilis): leuC (Q3M614; by sequence model)
- Variovorax paradoxus (strain S110): leuD (C5CSH4; by sequence model); leuC (C5CSH5; by sequence model)
- Vesicomyosocius okutanii subsp. Calyptogena okutanii (strain HA): leuC (A5CX27; by sequence model); leuD (A5CX59; by sequence model)
- Vibrio atlanticus (strain LGP32) (Vibrio splendidus (strain Mel32)): leuD (B7VIE9; by sequence model)
- Vibrio campbellii (strain ATCC BAA-1116): leuD (A7MWB9; by sequence model); leuC (A7MWC3; by sequence model)
- Vibrio cholerae serotype O1 (strain ATCC 39315 / El Tor Inaba N16961): leuD (Q9KP80; by sequence model); leuC (Q9KP81; by sequence model)
- Vibrio cholerae serotype O1 (strain ATCC 39541 / Classical Ogawa 395 / O395): leuC (A5F5E2; by sequence model); leuD (A5F5E3; by sequence model)
- Vibrio cholerae serotype O1 (strain M66-2): leuC (C3LR34; by sequence model); leuD (C3LR35; by sequence model)
- Vibrio parahaemolyticus serotype O3:K6 (strain RIMD 2210633): leuC (Q87SS9; by sequence model); leuD (Q87ST0; by sequence model)
- Vibrio vulnificus (strain CMCP6): leuD (Q8DED8; by sequence model); leuC (Q8DED9; by sequence model)
- Vibrio vulnificus (strain YJ016): leuC (Q7MP79; by sequence model); leuD (Q7MP80; by sequence model)
- Wolinella succinogenes (strain ATCC 29543 / DSM 1740 / CCUG 13145 / JCM 31913 / LMG 7466 / NCTC 11488 / FDC 602W) (Vibrio succinogenes): leuD (Q7M887; by sequence model); leuC (Q7M9Z9; by sequence model)
- Xanthobacter versatilis: leuD (A7IEJ1; by sequence model)
- Xanthomonas campestris pv. campestris (strain 8004): leuD (Q4UYG4; by sequence model); leuC (Q4UYG5; by sequence model)
- Xanthomonas campestris pv. campestris (strain ATCC 33913 / DSM 3586 / NCPPB 528 / LMG 568 / P 25): leuC (P58949; by sequence model); leuD (Q8P5K9; by sequence model)
- Xanthomonas citri pv. citri (strain 306): leuC (P58948; by sequence model); leuD (Q8PH04; by sequence model)
- Xanthomonas euvesicatoria pv. vesicatoria (strain 85-10) (Xanthomonas campestris pv. vesicatoria): leuC (Q3BPJ6; by sequence model); leuD (Q3BPJ7; by sequence model)
- Xanthomonas oryzae pv. oryzae (strain KACC10331 / KXO85): leuD (Q5H4D0; by sequence model); leuC (Q5H4D1; by sequence model)
- Xanthomonas oryzae pv. oryzae (strain MAFF 311018): leuD (Q2P764; by sequence model); leuC (Q2P765; by sequence model)
- Xanthomonas oryzae pv. oryzae (strain PXO99A): leuD (B2SNH3; by sequence model); leuC (B2SNH4; by sequence model)
- Xylella fastidiosa (strain 9a5c): leuC (Q9PAX0; by sequence model); leuD (Q9PAX1; by sequence model)
- Xylella fastidiosa (strain M12): leuD (B0U3M5; by sequence model); leuC (B0U3M6; by sequence model)
- Xylella fastidiosa (strain M23): leuD (B2I6I5; by sequence model); leuC (B2I6I6; by sequence model)
- Xylella fastidiosa (strain Temecula1 / ATCC 700964): leuC (Q87BP9; by sequence model); leuD (Q87BQ0; by sequence model)
- Yersinia enterocolitica serotype O:8 / biotype 1B (strain NCTC 13174 / 8081): leuC (A1JJH5; by sequence model)
- Yersinia pestis: leuC (Q8ZIH0; by sequence model); leuD (Q8ZIH1; by sequence model)
- Yersinia pestis (strain Pestoides F): leuC (A4TQA4; by sequence model); leuD (A4TQA5; by sequence model)
- Yersinia pestis bv. Antiqua (strain Angola): leuC (A9R144; by sequence model); leuD (A9R145; by sequence model)
- Yersinia pestis bv. Antiqua (strain Antiqua): leuD (Q1C1Z3; by sequence model); leuC (Q1C1Z4; by sequence model)
- Yersinia pestis bv. Antiqua (strain Nepal516): leuC (Q1CMP7; by sequence model); leuD (Q1CMP8; by sequence model)
- Yersinia pseudotuberculosis serotype I (strain IP32953): leuC (Q66EM3; by sequence model); leuD (Q66EM4; by sequence model)
- Yersinia pseudotuberculosis serotype IB (strain PB1/+): leuD (B2K4C6; by sequence model); leuC (B2K4C7; by sequence model)
- Yersinia pseudotuberculosis serotype O:1b (strain IP 31758): leuC (A7FM86; by sequence model); leuD (A7FM87; by sequence model)
- Yersinia pseudotuberculosis serotype O:3 (strain YPIII): leuC (B1JKA0; by sequence model); leuD (B1JKA1; by sequence model)
- Zymomonas mobilis subsp. mobilis (strain ATCC 31821 / ZM4 / CP4): leuD (Q5NRC4; by sequence model); leuC (Q5NRC5; by sequence model)

Literature: PMID:17449626, PMID:4270046, PMID:17102132, PMID:14087357

Enzyme classification: EC 4.2.1.33, 3-isopropylmalate dehydratase
Gene Ontology function: GO:0003861 3-isopropylmalate dehydratase activity
Cross-references: KEGG R10170; EcoCyc RXN-13163; MetaCyc RXN-13163
Comment: Multi-step reaction: RHEA:10676 and RHEA:16293
Rhea entry RHEA:32287. (part 2 of 2)
